Deleted entry
EC 3.1.1.16
